E2F transcription factor network

Organism: Homo sapiens
Source: NCI-Nature Pathway Interaction Database e2f_pathway

Outcomes:
- proteasomal ubiquitin-dependent protein catabolic process: activated by: p14ARF (CDKN2A)

Steps (the source gives no order; links and order are inferred where one step's product is used by another):

(1)
Reaction: E2F1/DP {form 4} => E2F1/DP {form 1}
Takes place in: nucleus
Catalyst: ATM {active, O-phospho-L-serine at 1981}
Activated by: the process DNA damage
Where:
  E2F1/DP {form 4} = complex of DP, E2F1
  DP = any of DP2 (TFDP2), DP1 (TFDP1)
  E2F1/DP {form 1} = complex of DP, E2F1 {O-phospho-L-serine at 31}
References, PMID: 11459832
Leads to: step 4, step 2

(2) Complex assembly
Reaction: E2F1/DP {form 1} [nucleus] + TopBP1 => E2F1/DP/TopBP1 [nucleus]
Where:
  E2F1/DP/TopBP1 = complex of DP, E2F1 {O-phospho-L-serine at 31}, TopBP1
References, PMID: 12697828
Leads to: step 3

(3) Gene expression
Product: p14ARF (CDKN2A)
Activated by: E2F1/DP {form 4} [nucleus]
Inhibited by: E2F1/DP/TopBP1 [nucleus]
References, PMID: 12697828, 16211008
Leads to: proteasomal ubiquitin-dependent protein catabolic process

(4) Gene expression
Product: P73 (TP73)
Activated by: E2F1/DP {form 1} [nucleus]
References, PMID: 12766778, 11034215, 11101847

(5) Gene expression
Product: RB1
Activated by: E2F1/DP {form 3} [nucleus]
Where:
  E2F1/DP {form 3} = complex of DP, E2F1 {N-acetylated L-lysine at 117}
References, PMID: 8264596
Leads to: step 10

(6)
Reaction: E2F5/DP {form 1} => E2F5/DP {form 2}
Catalyst: CDK2/Cyclin E1 [nucleus]
Where:
  E2F5/DP {form 1} = complex of DP, E2F5
  E2F5/DP {form 2} = complex of DP, E2F5 {O-phospho-L-threonine at 261}
  CDK2/Cyclin E1 = complex of Cyclin E1 (CCNE1), CDK2
References, PMID: 10783242
Leads to: step 7

(7) Complex assembly
Reaction: E2F5/DP {form 2} + Cbp/p300 => E2F5/DP/Cbp/p300
Where:
  Cbp/p300 = any of p300 (EP300), CBP (CREBBP)
  E2F5/DP/Cbp/p300 = complex of DP, E2F5 {O-phospho-L-threonine at 261}, Cbp/p300
References, PMID: 10783242
Leads to: step 8

(8) Gene expression
Product: Cyclin E
Activated by: the process G1/S transition of mitotic cell cycle | E2F5/DP/Cbp/p300
Where:
  Cyclin E = any of Cyclin E1 (CCNE1), Cyclin E2 (CCNE2)
References, PMID: 10783242

(9)
Reaction: BRM (SMARCA2) + CEBPA/CDK2 => CDK2 + CEBPA/BRM
Activated by: the process aging
Where:
  CEBPA/CDK2 = complex of CDK2, CEBPA
  CEBPA/BRM = complex of BRM (SMARCA2), CEBPA
References, PMID: 12757710
Leads to: step 10

(10) Complex assembly
Reaction: CEBPA/BRM + E2F4 + RB1 => CEBPA/BRM/RB1/E2F4 [nucleus]
Where:
  CEBPA/BRM/RB1/E2F4 = complex of BRM (SMARCA2), E2F4, RB1, CEBPA
References, PMID: 12757710
Leads to: step 38

(11) Complex assembly
Reaction: DP2 (TFDP2) [nucleus] + p107-p130 + E2F4 [cytoplasm] => E2F4/DP2/p107-p130 [nucleus]
Where:
  p107-p130 = any of P130 (RBL2), p107 (RBL1)
  E2F4/DP2/p107-p130 = complex of DP2 (TFDP2), p107-p130, E2F4
References, PMID: 7705662, 8832394
Leads to: step 12, step 15, step 31, step 16, step 13, step 17, step 23

(12) Gene expression
Product: B-Myb (MYBL2)
Activated by: the process S phase of mitotic cell cycle
Inhibited by: E2F4/DP2/p107-p130 [nucleus]
References, PMID: 9192872, 8334989, 10766737
Leads to: step 31

(13) Complex assembly
Reaction: HDAC1 + E2F4/DP2/p107-p130 [nucleus] => E2F4/DP2/p107-p130/HDAC1 [nucleus]
Where:
  E2F4/DP2/p107-p130/HDAC1 = complex of HDAC1, DP2 (TFDP2), p107-p130, E2F4
References, PMID: 7705662, 8832394, 9724731
Leads to: step 14

(14) Gene expression
Product: E2F1
Activated by: the process G1 phase of mitotic cell cycle | E2F1/DP {form 3} [nucleus] | SP1
Inhibited by: E2F4/DP2/p107-p130/HDAC1 [nucleus]
References, PMID: 9192872, 7958836, 10766737, 9724731, 7958837

(15) Gene expression
Product: CDC25A
Activated by: the process G1 phase of mitotic cell cycle | E2F1/DP {form 4} [nucleus]
Inhibited by: E2F4/DP2/p107-p130 [nucleus]
References, PMID: 10454584, 10373518

(16) Gene expression
Product: BRCA1
Activated by: the process response to hypoxia
Inhibited by: E2F4/DP2/p107-p130 [nucleus]
References, PMID: 16357170

(17) Gene expression
Product: MAD2 (MAD2L1BP)
Activated by: the process G2/M transition of mitotic cell cycle | E2F1/DP {form 4} [nucleus]
Inhibited by: E2F4/DP2/p107-p130 [nucleus]
References, PMID: 15306814, 11799067

(18) Gene expression
Product: p14ARF (CDKN2A)
Activated by: E2F1/DP {form 4} [nucleus]
Inhibited by: RB1/E2F1/DP [nucleus]
Where:
  RB1/E2F1/DP = complex of DP, E2F1, RB1
References, PMID: 16211008
Leads to: proteasomal ubiquitin-dependent protein catabolic process

(19) Gene expression
Product: p14ARF (CDKN2A)
Inhibited by: E2F3/DP [nucleus]
Where:
  E2F3/DP = complex of DP, E2F3
References, PMID: 15175242
Leads to: proteasomal ubiquitin-dependent protein catabolic process

(20) Complex assembly
Reaction: PCAF (KAT2B) + E2F1/DP {form 4} [nucleus] => E2F1/DP/PCAF [nucleus]
Activated by: the process DNA damage
Where:
  E2F1/DP/PCAF = complex of DP, E2F1 {N-acetylated L-lysine at 117, N-acetylated L-lysine at 120, N-acetylated L-lysine at 125}, PCAF (KAT2B)
References, PMID: 12766778
Leads to: step 21

(21) Gene expression
Product: P73 (TP73)
Activated by: E2F1/DP/PCAF [nucleus]
References, PMID: 12766778, 11034215, 11101847

(22) Complex assembly
Reaction: DP2 (TFDP2) [nucleus] + E2F4 [cytoplasm] => E2F4/DP2 [nucleus]
Where:
  E2F4/DP2 = complex of DP2 (TFDP2), E2F4
References, PMID: 8832394
Leads to: step 23

(23) Gene expression
Product: DHFR
Activated by: the process G1/S transition of mitotic cell cycle | E2F4/DP2 [nucleus] | SP1
Inhibited by: E2F4/DP2/p107-p130 [nucleus]
References, PMID: 9020173, 8552092

(24) Gene expression
Product: SIRT1
Activated by: the process DNA damage | E2F1/DP {form 4} [nucleus]
Inhibited by: KAP1 (TRIM28)
References, PMID: 16892051, 17704056
Leads to: step 25

(25) Gene expression
Product: E2F1
Activated by: the process histone deacetylase activity | the process G1 phase of mitotic cell cycle | E2F1/DP {form 3} [nucleus] | SP1
Inhibited by: SIRT1
References, PMID: 16892051, 7958836, 7958837

(26) Complex assembly
Reaction: E2F3/DP [nucleus] + TFE3 => E2F3/DP/TFE3 [nucleus]
Where:
  E2F3/DP/TFE3 = complex of DP, TFE3, E2F3
References, PMID: 12748276
Leads to: step 27, step 28, step 29

(27) Gene expression
Product: RR1 (RRM1)
Activated by: E2F3/DP/TFE3 [nucleus]
References, PMID: 15014447

(28) Gene expression
Product: POLA (POLA1)
Activated by: the process G1/S transition of mitotic cell cycle | E2F3/DP/TFE3 [nucleus]
References, PMID: 8114719, 12748276, 15014447

(29) Gene expression
Product: RR2 (RRM2)
Activated by: E2F3/DP/TFE3 [nucleus]
References, PMID: 15014447

(30) Complex assembly
Reaction: DP + E2F1-3 [nucleus] => E2F1-3/DP [nucleus]
Where:
  E2F1-3 = any of E2F3, E2F2, E2F1
  E2F1-3/DP = complex of E2F1-3, DP1 (TFDP1)
References, PMID: 8832394
Leads to: step 31, step 32, step 33, step 34, step 35, step 36, step 37, step 38, step 39

(31) Gene expression
Product: CDK1
Activated by: the process S phase of mitotic cell cycle | B-Myb (MYBL2) | E2F1-3/DP [nucleus]
Inhibited by: E2F4/DP2/p107-p130 [nucleus]
References, PMID: 9192872, 15510213, 10766737

(32) Gene expression
Product: Cyclin E
Activated by: the process G1 phase of mitotic cell cycle | E2F1-3/DP [nucleus]
Inhibited by: PRMT5 | RB1/E2F1-3/DP/HDAC1/RBBP4 [nucleus]
Where:
  RB1/E2F1-3/DP/HDAC1/RBBP4 = complex of HDAC1, RBBP4, RB1, E2F1-3, DP1 (TFDP1)
References, PMID: 9192872, 8618861, 12101096

(33) Gene expression
Product: uPA (PLAU)
Inhibited by: E2F1-3/DP [nucleus]
References, PMID: 10688648

(34) Gene expression
Product: HSORC1
Activated by: the process cell growth | E2F1-3/DP [nucleus]
References, PMID: 8943353

(35) Gene expression
Product: Cyclin E
Activated by: the process G1 phase of mitotic cell cycle | E2F1-3/DP [nucleus]
Inhibited by: E2F7
References, PMID: 16179649, 8618861, 14633988

(36) Gene expression
Product: PAI-1 (SERPINE1)
Inhibited by: E2F1-3/DP [nucleus]
References, PMID: 10688648

(37) Gene expression
Product: Cyclin D3 (CCND3)
Activated by: the process S phase of mitotic cell cycle | E2F1-3/DP [nucleus]
Inhibited by: KAP1 (TRIM28)
References, PMID: 12611887, 17704056

(38) Gene expression
Product: MYC
Activated by: E2F1-3/DP [nucleus]
Inhibited by: CEBPA/BRM/RB1/E2F4 [nucleus]
References, PMID: 12757710, 2524830

(39) Gene expression
Product: MCM3
Activated by: the process G1 phase of mitotic cell cycle | E2F1-3/DP [nucleus]
References, PMID: 11719808

(40) Complex assembly
Reaction: RYBP/YY1 + E2F3/DP [nucleus] => E2F3/DP/RYBP/YY1 [nucleus]
Where:
  RYBP/YY1 = complex of RYBP, YY1
  E2F3/DP/RYBP/YY1 = complex of DP, RYBP, YY1, E2F3
References, PMID: 12411495
Leads to: step 41, step 42

(41) Gene expression
Product: CDC6
Activated by: the process G1/S transition of mitotic cell cycle | E2F3/DP/RYBP/YY1 [nucleus]
Inhibited by: E2F7
References, PMID: 11719808, 16179649, 14633988, 9778043, 9774682, 9520412

(42) Gene expression
Product: CDC6
Activated by: the process G1/S transition of mitotic cell cycle | E2F3/DP/RYBP/YY1 [nucleus]
References, PMID: 11719808, 9778043, 12411495, 9774682, 9520412

(43) Gene expression
Product: CDKN2C
Activated by: the process G1 phase of mitotic cell cycle | E2F1/DP {form 3} [nucleus] | SP1
References, PMID: 12077144

(44) Gene expression
Product: WAVE1 (WASF1)
Activated by: E2F1/DP {form 4} [nucleus]
References, PMID: 16288221

(45) Gene expression
Product: MAD2 (MAD2L1BP)
Activated by: the process G2/M transition of mitotic cell cycle | E2F1/DP {form 4} [nucleus]
Inhibited by: RB1/E2F1-3/DP {form 2} [nucleus]
Where:
  RB1/E2F1-3/DP {form 2} = complex of RB1 {O-phospho-L-serine at 788, O-phospho-L-serine at 795}, E2F1-3, DP1 (TFDP1)
References, PMID: 15306814

(46) Gene expression
Product: TK1
Activated by: E2F3/DP [nucleus]
References, PMID: 11719808, 15014447

(47) Gene expression
Product: BRCA1
Inhibited by: E2F6/DP [nucleus]
Where:
  E2F6/DP = complex of DP, E2F6
References, PMID: 12909625

(48) Gene expression
Product: DHFR
Activated by: the process G1/S transition of mitotic cell cycle | SP1 | E2F1/DP {form 4} [nucleus]
References, PMID: 11719808, 8114719

(49) Gene expression
Product: Caspase 7 (CASP7)
Activated by: the process S phase of mitotic cell cycle | E2F1/DP {form 4} [nucleus]
Inhibited by: RB1/E2F1-3/DP {form 2} [nucleus]
References, PMID: 12389032

(50) Gene expression
Product: APAF-1 (APAF1)
Activated by: E2F1/DP {form 4} [nucleus]
Inhibited by: E2F7-8 [nucleus]
Where:
  E2F7-8 = any of E2F7, E2F8
References, PMID: 15133492, 11389439, 15897886

(51) Gene expression
Product: HIC1
Activated by: the process DNA damage | E2F1/DP {form 4} [nucleus]
References, PMID: 19491197

(52) Gene expression
Product: E2F1
Activated by: the process G1 phase of mitotic cell cycle | SP1 | E2F1/DP {form 3} [nucleus]
Inhibited by: E2F7-8 [nucleus]
References, PMID: 7958836, 16179649, 14633988, 7958837

(53) Gene expression
Product: HP1 alpha (CBX5)
Inhibited by: E2F6/DP [nucleus]
References, PMID: 12909625

(54) Gene expression
Product: p27Kip1 (CDKN1B)
Activated by: E2F1/DP {form 4} [nucleus]
Inhibited by: KAP1 (TRIM28)
References, PMID: 17704056, 15713665

(55) Gene expression
Product: p107 (RBL1)
Activated by: the process G1 phase of mitotic cell cycle | E2F1/DP {form 4} [nucleus]
Inhibited by: RB1/E2F1-3/DP {form 2} [nucleus]
References, PMID: 7791762

(56) Gene expression
Product: E2F1
Activated by: E2F4/DP2/GCN5 [nucleus]
Where:
  E2F4/DP2/GCN5 = complex of DP2 (TFDP2), E2F4, GCN5 (KAT2A)
References, PMID: 11418595

(57) Gene expression
Product: carboxylesterase
Activated by: E2F1/DP {form 4} [nucleus]
Where:
  carboxylesterase = any of CES8 (CES4A), CES3, CES1, CES7 (CES5A), CES2, CES4 (CES1P1)
References, PMID: 11904439

(58) Gene expression
Product: RBBP4
Inhibited by: E2F6/DP [nucleus]
References, PMID: 12909625

(59) Gene expression
Product: MYC
Activated by: E2F4/DP2/GCN5 [nucleus]
References, PMID: 11418595

(60) Gene expression
Product: TS (TYMS)
Activated by: E2F3/DP [nucleus]
References, PMID: 15014447

(61) Gene expression
Product: CDC6
Activated by: the process G1/S transition of mitotic cell cycle | E2F2/DP/RYBP/YY1 [nucleus]
Where:
  E2F2/DP/RYBP/YY1 = complex of DP, RYBP, YY1, E2F2
References, PMID: 11719808, 9778043, 12411495, 9774682, 9520412

(62) Gene expression
Product: E2F1
Activated by: the process G1 phase of mitotic cell cycle | SP1 | E2F1/DP {form 3} [nucleus]
Inhibited by: E2F6/DP [nucleus]
References, PMID: 7958836, 9689056, 7958837

(63) Gene expression
Product: MCL1
Inhibited by: E2F1/DP {form 4} [nucleus]
References, PMID: 11857079

(64) Gene expression
Product: ART-27 (UXT)
Inhibited by: E2F6/DP [nucleus]
References, PMID: 12909625

(65) Gene expression
Product: p21CIP1 (CDKN1A)
Activated by: E2F1/DP {form 3} [nucleus] | SP1
Inhibited by: HBP1
References, PMID: 10030670, 9191053

(66) Gene expression
Product: cyclin A (CCNA2)
Activated by: the process S phase of mitotic cell cycle | E2F1/DP {form 4} [nucleus]
References, PMID: 7479977

(67) Gene expression
Product: TK1
Activated by: the process G1/S transition of mitotic cell cycle | E2F1/DP {form 4} [nucleus] | SP1
Inhibited by: E2F6/DP [nucleus]
References, PMID: 11719808, 8114719, 8657141, 9704927

(68) Complex assembly
Reaction: HDAC1 + E2F1/DP {form 2} [nucleus] => E2F1/DP/HDAC1 {inactive} [nucleus]
Catalyst: KAP1 (TRIM28)
Where:
  E2F1/DP {form 2} = complex of DP, E2F1 {N-acetylated L-lysine at 117, N-acetylated L-lysine at 120, N-acetylated L-lysine at 125}
  E2F1/DP/HDAC1 {inactive} = complex of DP, HDAC1, E2F1 {N-acetylated L-lysine at 117}
References, PMID: 17704056

(69) Gene expression
Product: HST (SULT2A1)
Activated by: E2F1/DP {form 4} [nucleus]
References, PMID: 11904439

(70) Gene expression
Product: CtIP (RBBP8)
Inhibited by: E2F6/DP [nucleus]
References, PMID: 12909625

(71) Gene expression
Product: E2F2
Activated by: the process cell growth | E2F1/DP {form 4} [nucleus]
References, PMID: 9271400

(72) Gene expression
Product: RANBP1
Activated by: the process G1/S transition of mitotic cell cycle | E2F1/DP {form 4} [nucleus] | SP1
References, PMID: 10187822

(73) Gene expression
Product: MYC
Activated by: E2F4/DP2/TRRAP [nucleus]
Where:
  E2F4/DP2/TRRAP = complex of DP2 (TFDP2), E2F4, TRRAP
References, PMID: 11418595

(74) Gene expression
Product: XRCC1
Activated by: the process DNA damage | E2F1/DP {form 4} [nucleus]
References, PMID: 18348985

(75) Gene expression
Product: p107 (RBL1)
Activated by: the process G1 phase of mitotic cell cycle | E2F1/DP {form 4} [nucleus]
Inhibited by: p107 (RBL1) [nucleus]
References, PMID: 7791762

Genes (76): APAF1, ATM, BRCA1, CASP7, CBX5, CCNA2, CCND3, CCNE1, CCNE2, CDC25A, CDC6, CDK1, CDK2, CDKN1A, CDKN1B, CDKN2A, CDKN2C, CEBPA, CES1, CES1P1, CES2, CES3, CES4A, CES5A, CREBBP, DHFR, E2F1, E2F2, E2F3, E2F4, E2F5, E2F6, E2F7, E2F8, EP300, HBP1, HDAC1, HIC1, KAT2A, KAT2B, MAD2L1BP, MCL1, MCM3, MYBL2, MYC, ORC1, PLAU, POLA1, PRMT5, RANBP1, RB1, RBBP4, RBBP8, RBL1, RBL2, RRM1, RRM2, RYBP, SERPINE1, SIRT1, SMARCA2, SP1, SULT2A1, TFDP1, TFDP2, TFE3, TK1, TOPBP1, TP73, TRIM28, TRRAP, TYMS, UXT, WASF1, XRCC1, YY1